3-(3,7,11,15,19,23-heptamethyltetracosa-2,6,10,14,18,22-hexaenyl) -4-hydroxy-5-methoxy-benzoic acid (cpd25900) in ModelSEED biochemistry

formula C43H63O4, charge -1, mass 644.0; SMILES COc1cc(C(=O)[O-])cc(C/C=C(\C)CC/C=C(\C)CC/C=C(\C)CC/C=C(\C)CC/C=C(\C)CC/C=C(\C)CCC=C(C)C)c1O; InChIKey KYBJQEICWVEWIL-TUUMQRACSA-M

Synonyms: 3-[(2E,6E,10E,14E,18E,22E)-3,7,11,15,19,23,27-heptamethyloctacosa-2,6,10,14,18,22,26-heptaen-1-yl]-4-hydroxy-5-methoxybenzoate; 3-heptaprenyl-4-hydroxy-5-methoxybenzoate; 3-methoxy-4-hydroxy-5-all-trans-heptaprenylbenzoate; 3-methoxy-4-hydroxy-5-heptaprenylbenzoate

MetaCyc CPD-9904; ChEBI 84454

Formed in:
- S-Adenosyl-L-methionine + 3,4-dihydroxy-5-all-trans-heptaprenylbenzoate <=> S-Adenosyl-homocysteine + H+ + 3-(3,7,11,15,19,23-heptamethyltetracosa-2,6,10,14,18,22-hexaenyl) -4-hydroxy-5-methoxy-benzoic acid (rxn22117, EC 2.1.1.114)
Consumed in:
- H+ + 3-(3,7,11,15,19,23-heptamethyltetracosa-2,6,10,14,18,22-hexaenyl) -4-hydroxy-5-methoxy-benzoic acid => CO2 + 2-methoxy-6-(all-trans-heptaprenyl)phenol (rxn25483, EC 4.1.1.-)